MNXR116146: polyvinyl-alcohol oxidase

Reaction: 2 H2O2 + oxidized polyvinyl alcohol(n) = polyvinyl alcohol(n) + 2 O2
Mass and charge balanced.
Compounds:
- H2O2 (MNXM732620; chebi:16240), H2O2, charge 0, SMILES [H]OO[H]
- oxidized polyvinyl alcohol(n) (MNXM735579; metacycM:Oxidized-Polyvinyl-Alcohol), C5H6O2*2, charge 0, SMILES [*]CC(=O)CC(=O)C[*]
- polyvinyl alcohol(n) (MNXM734300; metacycM:POLYVINYL-ALCOHOL), C5H10O2*2, charge 0, SMILES [*]CC(O)CC(O)C[*]
- O2 (MNXM735438; chebi:15379), O2, charge 0, SMILES O=O
EC numbers: 1.1.3.30 (polyvinyl-alcohol oxidase)

The same reaction in each source database:
- MetaCyc POLYVINYL-ALCOHOL-OXIDASE-RXN: polyvinyl alcohol(n) + 2 dioxygen => oxidized polyvinyl alcohol(n) + 2 hydrogen peroxide
